Text mining of the figure suggests these Homo sapiens genes: EPO, TF, STAT3

Caption: Refer to text for detailed description.
Paper: LRG-Accelerated Differentiation Defines Unique G-CSFR Signaling Pathways Downstream of PU.1 and C/EBPε That Modulate Neutrophil Activation. Jing Ai, et al. J Leukoc Biol. ;83(5):1277-1285. PMC2376838, F8
Pathway figure: LRG-Accelerated Differentiation Defines Unique G-CSFR Signaling Pathways Downstream of PU.1 and C/EBPE That Modulate Neutrophil Activation
